Transforming growth factor (TGF)Beta-induced growth inhibition
Transforming growth factor-β and breast cancer: Transforming growth factor-β/SMAD signaling defects and cancer. Marcus Kretzschmar. Breast Cancer Res. 2000;2(2):107-115. PMC139432, Figure 1

This model schematically illustrates the various molecular mechanisms that can contribute to negative regulation of SMAD signaling and thereby to a loss of transforming growth factor (TGF)β-induced growth inhibition. Inactivating mutations or loss of expression of components of the TGFβ/SMAD signaling pathway are not depicted here but may also be important. For details, see text.
